Compound: 5'-Deoxy-5'-fluoroadenosine
KEGG compound C19766

Properties
  Formula: C10H12FN5O3
  Exact mass: 269.0924
  Mol weight: 269.2324

Reactions
  S-Adenosyl-L-methionine + Fluoride <=> 5'-Deoxy-5'-fluoroadenosine + L-Methionine (R09637, EC 2.5.1.63)

Cross-references
  PubChem: 135626233
  PDB-CCD: 5FD[PDBj]
